MNXR206968: reaction in the MetaNetX namespace

Reaction: PMF (MNXM01) [side 1] + Troglitazone Glucuronide (MNXM1560769) [side 1] = PMF (MNXM01) [side 2] + Troglitazone Glucuronide (MNXM1560769) [side 2]
Mass and charge balanced. Transport between compartments.
Compounds:
- PMF (MNXM01; mnx:PMF), H, charge 1, SMILES [H+]
- Troglitazone Glucuronide (MNXM1560769; vmhM:tgz_glc), C30H33NO11S, charge -2, SMILES CC1=C2CCC(C)(COC3=CC=C(CC4SC(=O)[N-]C4=O)C=C3)OC2=C(C)C(C)=C1O[C@@H]1O[C@H](C(=O)[O-])[C@@H](O)[C@H](O)[C@H]1O

The same reaction in each source database:
- VMH TGZ_GLCt2: h [extracellular] + Troglitazone Glucuronide [extracellular] => h [cytosol] + Troglitazone Glucuronide [cytosol]
- VMH TGZ_GLCt2pp: h [periplasm] + Troglitazone Glucuronide [periplasm] => h [cytosol] + Troglitazone Glucuronide [cytosol]
